PLL kinase binds to TUB in the TL receptor 'signalling complex'

Organism: Drosophila melanogaster
Source: Reactome R-DME-214874

Parent pathway: Formation of the trans-membrane 'signalling complex'

Spatzle (SPZ) dimer binding leads to Toll (TL) receptor homodimerisation and activation.
Evidence (PubMed): 15229471, 15199954

Steps (the source gives no order):

Step 1. PLL kinase binds to TL:WEK:MYD88:TUB 'signalling complex'
The Ser/Thr kinase Pelle (PLL) binds to the death domain of Tube (TUB) in the 'signalling complex' at the plasma membrane. On binding to TUB, PLL is activated.
Reaction: SPZ dimer:TL dimer:SPZ dimer:MYD88:TUB:WEK dimer:MYD88:TUB [plasma membrane] + 2 PLL [cytosol] => SPZ dimer:TL dimer:SPZ dimer:PLL:MYD88:TUB:WEK dimer:MYD88:TUB:PLL [plasma membrane]
Where:
  SPZ dimer:TL dimer:SPZ dimer:MYD88:TUB:WEK dimer:MYD88:TUB = complex of 2 SPZ dimer:TL, WEK dimer, 2 MYD88:TUB
  SPZ dimer:TL = complex of SPZ dimer, TL
  SPZ dimer = complex of 2 SPZ
  WEK dimer = complex of 2 WEK
  MYD88:TUB = complex of MYD88, TUB
  SPZ dimer:TL dimer:SPZ dimer:PLL:MYD88:TUB:WEK dimer:MYD88:TUB:PLL = complex of 2 PLL, 2 SPZ dimer:TL, WEK dimer, 2 MYD88:TUB
Evidence (PubMed): 16782008
Follows, from another pathway: WEK and MYD88:TUB bind to the TL receptor (in Adaptor protein complex binds to TL receptor at the plasma membrane)
Leads on, in another pathway, to: Activated PLL kinase is autophosphorylated in TL:WEK:MYD88:TUB:PLL 'signalling complex' (in Activated PLL kinase is autophosphorylated in the TL receptor 'signalling complex')

Step 2. PLL kinase binds to TL:MYD88:TUB 'signalling complex'
The Ser/Thr kinase Pelle (PLL) binds to the death domain of Tube (TUB) in the 'signalling complex' at the plasma membrane. On binding to TUB, PLL is activated.
Reaction: SPZ dimer:TL dimer:SPZ dimer:MYD88:TUB [plasma membrane] + PLL [cytosol] => SPZ dimer:TL dimer:SPZ dimer:MYD88:TUB:PLL [plasma membrane]
Where:
  SPZ dimer:TL dimer:SPZ dimer:MYD88:TUB = complex of 2 SPZ dimer:TL, MYD88:TUB
  SPZ dimer:TL dimer:SPZ dimer:MYD88:TUB:PLL = complex of PLL, 2 SPZ dimer:TL, MYD88:TUB
Evidence (PubMed): 14685264
Follows, from another pathway: MYD88:TUB binds to TL receptor (in Adaptor protein complex binds to TL receptor at the plasma membrane)
Leads on, in another pathway, to: Activated PLL kinase is autophosphorylated in TL:MYD88:TUB:PLL 'signalling complex' (in Activated PLL kinase is autophosphorylated in the TL receptor 'signalling complex')

Participating genes (6): Myd88, Tl, pll, spz, tub, wek